MNXR121315: tetracycline polyketide synthase

Reaction: 8 malonyl-CoA (MNXM1106093) + O-(S-malonamoylpantetheine-4'-phosphoryl)serine residue (MNXM163533) + 8 H(+) (MNXM1) = 8 CO2 (MNXM13) + O-[S-(18-carbamoyl-3,5,7,9,11,13,15,17-octaoxooctadecanoyl)pantetheine-4'-phosphoryl]serine residue (MNXM163535) + 8 CoA (MNXM727276)
Mass and charge balanced.
EC numbers: 2.3.1.260 (tetracycline polyketide synthase)

The same reaction in each source database:
- MetaCyc RXN-17985: malonamoyl-[OxyC acyl-carrier protein] + 8 malonyl-CoA + 8 H+ => nonaketamide-[OxyC acyl-carrier protein] + 8 CO2 + 8 coenzyme A
- ModelSEED rxn41964: 8 H+ + 8 Malonyl-CoA + Malonamoyl-OxyC = 8 CoA + 8 CO2 + Nonaketamide-OxyC
